Regulon: IdeR regulon
Organism: Clostridium nexile DSM 1787
Source: RegPrecise 3
Regulator type: Transcription factor
Regulation mode: repressor
Size: 15 genes in 5 operons
Method: comparative genomics reconstruction; positions are relative to the first gene's start codon
Biological process: Iron homeostasis
Effector: Iron ion, (Fe2+)
Regulator family: DtxR
Regulator locus tag: CLONEX_01968
Regulog: IdeR - Clostridia-3

Regulated operons:
Operon feoB-CLONEX_01964-fur-CLONEX_01962-COG2217
  Site: ATGGTTAGTTAAAACTAATAAA at -58 (score 4.9)
  feoB (CLONEX_01965): Ferrous iron transport protein B
  CLONEX_01964: hypothetical protein
  fur (CLONEX_01963): Transcriptional regulator for iron transport and metabolism, Fur family
  CLONEX_01962: hypothetical protein
  COG2217 (CLONEX_01961): Cation transporting ATPase
Operon CLONEX_01967-feoA
  Site: AACGTTAGAGTATACTAACCAT at -65 (score 6.5)
  CLONEX_01967: hypothetical protein
  feoA (CLONEX_01966): Ferrous iron transport protein A
Operon PF05031-PF11545-COG0614-COG0609-COG1120
  Site: CTGGTTAGTTTAATCTAACAAA at -63 (score 5.1)
  PF05031 (CLONEX_02589): Iron transport-associated domain
  PF11545 (CLONEX_02590): Cell surface heme-binding protein Shp
  COG0614 (CLONEX_02591): ABC-type Fe3+-hydroxamate transport system, periplasmic component
  COG0609 (CLONEX_02592): ABC-type Fe3+-siderophore transport system, permease component
  COG1120 (CLONEX_02593): ABC-type Fe3+-siderophores transport systems, ATPase components
Operon CLONEX_01942-COG0716
  Site: TAAGTTAGAAATAACTAACTCA at -32 (score 4.9)
  CLONEX_01942: hypothetical protein
  COG0716 (CLONEX_01941): Flavodoxins
Operon ideR
  Site: ATGGTTAGTATACTCTAACGTT at -139 (score 6)
  ideR (CLONEX_01968): Predicted iron-dependent repressor, DtxR family
